cicaprost
Rattus, Comparative Toxicogenomics Database, MeSH C043867

Cicaprost results in decreased phosphorylation of protein:
- RB1, RBL1 (PMID 12869629)

Cicaprost results in decreased expression of mRNA:
- CCNA2 (PMID 12869629)

Cicaprost results in decreased expression of protein:
- CCNA2 (PMID 12869629)

Interactions in context:
- cicaprost inhibits the reaction [CREB1 protein binds to CCNA2 promoter] (PMID 12869629)
- cicaprost results in decreased activity of [CCNE1 protein binds to CDK2 protein] (PMID 12869629)
- Pertussis Toxin inhibits the reaction [cicaprost results in decreased activity of [CCNE1 protein binds to CDK2 protein]] (PMID 12869629)
